Curated chemical-gene interactions, Comparative Toxicogenomics Database
Organism: Rattus norvegicus

The compound results in decreased activity of protein:
- Ptgs2 (PMID 11910360)

The compound results in increased expression of mRNA:
- Ptgs2 (PMID 12586211)

Interactions in context:
- [the compound co-treated with REN2] results in increased expression of ALB protein (PMID 12586211)

Compound: 3-(3,4-difluorophenyl)-4-(4-(methylsulfonyl)phenyl)-2(5H)-furanone (MeSH C102563)
